MNXR194837: reaction in the MetaNetX namespace

Reaction: NADH + H(+) + acrolein = propanal + NAD(+)
Mass and charge balanced.
Compounds:
- NADH (MNXM10; chebi:57945), C21H27N7O14P2, charge -2, SMILES NC(=O)C1=CN([C@@H]2O[C@H](COP(=O)([O-])OP(=O)([O-])OC[C@H]3O[C@@H](N4C=NC5=C4N=CN=C5N)[C@H](O)[C@@H]3O)[C@@H](O)[C@H]2O)C=CC1
- H(+) (MNXM1; mnx:PROTON), H, charge 1, SMILES [H+]
- acrolein (MNXM2345; chebi:15368), C3H4O, charge 0, SMILES C=CC=O
- propanal (MNXM821; chebi:17153), C3H6O, charge 0, SMILES CCC=O
- NAD(+) (MNXM8; chebi:57540), C21H26N7O14P2, charge -1, SMILES NC(=O)C1=CC=C[N+]([C@@H]2O[C@H](COP(=O)([O-])OP(=O)([O-])OC[C@H]3O[C@@H](N4C=NC5=C4N=CN=C5N)[C@H](O)[C@@H]3O)[C@@H](O)[C@H]2O)=C1
EC numbers: 1.3.1

The same reaction in each source database:
- SABIO-RK 15383: NADH + H+ + Acrolein = NAD+ + Propanal
